MNXR169823: reaction in the MetaNetX namespace

Reaction: reduced [NADPH--hemoprotein reductase] + (E)-phenylacetaldehyde oxime + O2 = oxidized [NADPH--hemoprotein reductase] + 1-aci-nitro-2-(phenyl)ethane + H2O
Not balanced or not checked.
Compounds:
- reduced [NADPH--hemoprotein reductase] (MNXM1090405; rheaG:11964)
- (E)-phenylacetaldehyde oxime (MNXM1108058; chebi:47793), C8H9NO, charge 0, SMILES O/N=C/CC1=CC=CC=C1
- O2 (MNXM735438; chebi:15379), O2, charge 0, SMILES O=O
- oxidized [NADPH--hemoprotein reductase] (MNXM1090406; rheaG:11965)
- 1-aci-nitro-2-(phenyl)ethane (MNXM1106695; chebi:136829), C8H9NO2, charge 0, SMILES [O-][N+](O)=CCC1=CC=CC=C1
- H2O (WATER; mnx:WATER), H2O, charge 0, SMILES [H]O[H]

The same reaction in each source database:
- Rhea 52196: (E)-phenylacetaldehyde oxime + reduced [NADPH--hemoprotein reductase] + O2 = 1-aci-nitro-2-(phenyl)ethane + oxidized [NADPH--hemoprotein reductase] + H2O + H(+)
